Text mining of the figure suggests these Homo sapiens genes: WIF1, GAB1, CRK, APC, TPR, MAK, MAPKAPK2, SFRP1, APP, GRB2, TAB1, SMAD4, NUMB, MAG

Caption: p53 regulated developmental pathways. p53-mediated gene regulation of genes in FGF, WNT-β-catenin, BMP, and NOTCH signaling pathways (Ingenuity Pathway Analysis) is shown. The schematics illustrate the large number of genes in each pathway that have altered expression in the mutant kidneys (denoted by red or green) and genes associated with p53-occupied regions (red border). Green, downregulation; red, upregulation. Color gradient indicates the extent of regulation, in which darker colors refer to more change in gene expression.
Paper: Genome-wide analysis of the p53 gene regulatory network in the developing mouse kidney. Yuwen Li, et al. Physiol Genomics. 2013 Oct 15;45(20):948-964. PMC3798767, Fig. 5
Pathway figure: p53 regulated developmental pathways
